MNXR168410: reaction in the MetaNetX namespace

Reaction: 1-hexadecanoyl-2-(9Z,12Z-octadecadienoyl)-sn-glycero-3-phosphocholine + 1-hexadecanoyl-sn-glycero-3-phosphate = 1-hexadecanoyl-sn-glycero-3-phosphocholine + 1-hexadecanoyl-2-(9Z,12Z-octadecadienoyl)-sn-glycero-3-phosphate
Mass and charge balanced.
Compounds:
- 1-hexadecanoyl-2-(9Z,12Z-octadecadienoyl)-sn-glycero-3-phosphocholine (MNXM1107143; chebi:73002), C42H80NO8P, charge 0, SMILES CCCCC/C=C\C/C=C\CCCCCCCC(=O)O[C@H](COC(=O)CCCCCCCCCCCCCCC)COP(=O)([O-])OCC[N+](C)(C)C
- 1-hexadecanoyl-sn-glycero-3-phosphate (MNXM732965; chebi:57518), C19H37O7P, charge -2, SMILES CCCCCCCCCCCCCCCC(=O)OC[C@@H](O)COP(=O)([O-])[O-]
- 1-hexadecanoyl-sn-glycero-3-phosphocholine (MNXM1107742; chebi:72998), C24H50NO7P, charge 0, SMILES CCCCCCCCCCCCCCCC(=O)OC[C@@H](O)COP(=O)([O-])OCC[N+](C)(C)C
- 1-hexadecanoyl-2-(9Z,12Z-octadecadienoyl)-sn-glycero-3-phosphate (MNXM66477; chebi:72860), C37H67O8P, charge -2, SMILES CCCCC/C=C\C/C=C\CCCCCCCC(=O)O[C@H](COC(=O)CCCCCCCCCCCCCCC)COP(=O)([O-])[O-]

The same reaction in each source database:
- Rhea 43824: 1-hexadecanoyl-2-(9Z,12Z-octadecadienoyl)-sn-glycero-3-phosphate + 1-hexadecanoyl-sn-glycero-3-phosphocholine = 1-hexadecanoyl-2-(9Z,12Z-octadecadienoyl)-sn-glycero-3-phosphocholine + 1-hexadecanoyl-sn-glycero-3-phosphate
